A KEGG ortholog group

Reactions catalysed:
- N-(Sulfonatooxy)alkanimidothioate <=> Epithionitrile + Sulfate (R13785)
- N-(Sulfonatooxy)prop-2-enimidothioate <=> 2-(Thiiran-2-yl)acetonitrile + Sulfate (R13134)

Pathways:
- Glucosinolate biosynthesis (map00966)

Functional classification:
- Enzymes > 4. Lyases > 4.8  Nitrogen-oxygen lyases > 4.8.1  Hydro-lyases > 4.8.1.6  this ortholog

This ortholog is N-(sulfonatooxy)alkenimidothioic acid sulfate-lyase (epithionitrile-forming).
KEGG ortholog K26381
Symbol: ESP
EC: 4.8.1.6

Genes in model organisms:
- Arabidopsis thaliana (thale cress): ESP

References:
- Zabala Mde T et al. Characterisation of recombinant epithiospecifier protein and its over-expression in Arabidopsis thaliana. Phytochemistry 66:859-67 (2005) doi:10.1016/j.phytochem.2005.02.026
